MNXR165114: reaction in the MetaNetX namespace

Reaction: H(+) + a soluble [acyl-carrier protein] + N-[(3-palmitoyloxy)-palmitoyl]glycine = O-(S-hexadecanoylpantetheine-4'-phosphoryl)-L-serine residue + N-(3-Hydroxy-1-oxohexadecyl)-glycine
Mass and charge balanced.
Compounds:
- H(+) (MNXM1; mnx:PROTON), H, charge 1, SMILES [H+]
- a soluble [acyl-carrier protein] (MNXM740695; metacycM:ACP), C14H25N3O8PS*2, charge -1, SMILES [*]N[C@@H](COP(=O)([O-])OCC(C)(C)[C@@H](O)C(=O)NCCC(=O)NCCS)C([*])=O
- N-[(3-palmitoyloxy)-palmitoyl]glycine (MNXM819531; metacycM:CPD-22495), C34H64NO5, charge -1, SMILES CCCCCCCCCCCCCCCC(=O)OC(CCCCCCCCCCCCC)CC(=O)NCC(=O)[O-]
- O-(S-hexadecanoylpantetheine-4'-phosphoryl)-L-serine residue (MNXM728537; chebi:78483), C30H55N3O9PS*2, charge -1, SMILES [*]N[C@@H](COP(=O)([O-])OCC(C)(C)[C@@H](O)C(=O)NCCC(=O)NCCSC(=O)CCCCCCCCCCCCCCC)C([*])=O
- N-(3-Hydroxy-1-oxohexadecyl)-glycine (MNXM818913; chebi:182594), C18H35NO4, charge 0, SMILES CCCCCCCCCCCCCC(O)CC(=O)NCC(=O)O
EC numbers: 2.3.1

The same reaction in each source database:
- MetaCyc RXN-20867: a palmitoyl-[acp] + commendamide => N-[(3-palmitoyloxy)-palmitoyl]glycine + a soluble [acyl-carrier protein]
